Glycerophospholipid Metabolism in Escherichia coli (part 1 of 2)
Subsystem of Feist2007_EcMetabol_flux2 (BioModels MODEL3023641273), a genome-scale metabolic model of Escherichia coli. It holds 225 reactions and 20 genes.

1. aldose reductase acetol (ALR4x)
   Acetol + H + Nicotinamide adenine dinucleotide reduced -> R Propane 1 2 diol + NAD+  (cytosol)
   Genes: gldA [b3945]

2. Glycerophosphodiester phosphodiesterase Glycerophosphocholine (GPDDA1), EC 3.1.4.46
   sn Glycero 3 phosphocholine + H2O -> Choline + Glycerol 3 phosphate + H  (cytosol)
   Genes: ugpQ [b3449] Closed in the default model.

3. glycerol 3 phosphate acyltransferase C120 (G3PAT120), EC 2.3.1.15
   Dodecanoyl ACP n C120ACP + Glycerol 3 phosphate -> 1 dodecanoyl sn glycerol 3 phosphate + acyl carrier protein  (cytosol)
   Genes: plsB [b4041]

4. 1 tetradecanoyl sn glycerol 3 phosphate O acyltransferase n C120 (AGPAT120), EC 2.3.1.51
   1 dodecanoyl sn glycerol 3 phosphate + Dodecanoyl ACP n C120ACP -> acyl carrier protein + 1 2 didodecanoyl sn glycerol 3 phosphate  (cytosol)
   Genes: plsC [b3018]

5. CDP diacylglycerol synthetase n C120 (DASYN120), EC 2.7.7.41
   CTP + H + 1 2 didodecanoyl sn glycerol 3 phosphate -> CDP 1 2 didodecanoylglycerol + Diphosphate  (cytosol)
   Genes: cdsA [b0175]

6. CDP Diacylglycerol pyrophostatase n C120 (CDAPPA120), EC 3.6.1.26
   CDP 1 2 didodecanoylglycerol + H2O -> CMP + 2 H + 1 2 didodecanoyl sn glycerol 3 phosphate  (cytosol)
   Genes: cdh [b3918]

7. Phosphatidate phosphatase n C120 (PAPA120), EC 3.1.3.4
   H2O + 1 2 didodecanoyl sn glycerol 3 phosphate -> 1 2 Diacyl sn glycerol didodecanoyl n C120 + Phosphate  (cytosol)
   Genes: pgpB [b1278]

8. diacylglycerol kinase n C120 (DAGK120), EC 2.7.1.107
   1 2 Diacyl sn glycerol didodecanoyl n C120 + ATP -> ADP + H + 1 2 didodecanoyl sn glycerol 3 phosphate  (cytosol)
   Genes: dgkA [b4042]

9. Phosphatidylglycerol synthase n C120 (PGSA120), EC 2.7.8.5
   CDP 1 2 didodecanoylglycerol + Glycerol 3 phosphate -> CMP + H + Phosphatidylglycerophosphate didodecanoyl n C120  (cytosol)
   Genes: pgsA [b1912]

10. phosphatidylglycerol phosphate phosphatase n C140 (PGPP120), EC 3.1.3.27
   H2O + Phosphatidylglycerophosphate didodecanoyl n C120 -> Phosphatidylglycerol didodecanoyl n C120 + Phosphate  (cytosol)
   Genes: pgpA [b0418] or pgpB [b1278]

11. Lysophospholipase L2 acyltransferase 2 acyl glycerophosphoethanolamine n C120 (LPLIPAL2ATE120)
   2 Acyl sn glycero 3 phosphoethanolamine n C120 + Phosphatidylglycerol didodecanoyl n C120 -> acyl phosphatidylglycerol n C120 + sn Glycero 3 phosphoethanolamine  (cytosol)
   Genes: pldB [b3825]

12. Glycerophosphodiester phosphodiesterase Glycerophosphoethanolamine (GPDDA2), EC 3.1.4.46
   sn Glycero 3 phosphoethanolamine + H2O -> Ethanolamine + Glycerol 3 phosphate + H  (cytosol)
   Genes: ugpQ [b3449] Closed in the default model.

13. glycerol 3 phosphate acyltransferase C140 (G3PAT140), EC 2.3.1.15
   Glycerol 3 phosphate + Myristoyl ACP n C140ACP -> 1 tetradecanoyl sn glycerol 3 phosphate + acyl carrier protein  (cytosol)
   Genes: plsB [b4041]

14. 1 tetradecanoyl sn glycerol 3 phosphate O acyltransferase n C140 (AGPAT140), EC 2.3.1.51
   1 tetradecanoyl sn glycerol 3 phosphate + Myristoyl ACP n C140ACP -> acyl carrier protein + 1 2 ditetradecanoyl sn glycerol 3 phosphate  (cytosol)
   Genes: plsC [b3018]

15. CDP diacylglycerol synthetase n C140 (DASYN140), EC 2.7.7.41
   CTP + H + 1 2 ditetradecanoyl sn glycerol 3 phosphate -> CDP 1 2 ditetradecanoylglycerol + Diphosphate  (cytosol)
   Genes: cdsA [b0175]

16. CDP Diacylglycerol pyrophostatase n C140 (CDAPPA140), EC 3.6.1.26
   CDP 1 2 ditetradecanoylglycerol + H2O -> CMP + 2 H + 1 2 ditetradecanoyl sn glycerol 3 phosphate  (cytosol)
   Genes: cdh [b3918]

17. Phosphatidate phosphatase n C140 (PAPA140), EC 3.1.3.4
   H2O + 1 2 ditetradecanoyl sn glycerol 3 phosphate -> 1 2 Diacyl sn glycerol ditetradecanoyl n C140 + Phosphate  (cytosol)
   Genes: pgpB [b1278]

18. diacylglycerol kinase n C140 (DAGK140), EC 2.7.1.107
   1 2 Diacyl sn glycerol ditetradecanoyl n C140 + ATP -> ADP + H + 1 2 ditetradecanoyl sn glycerol 3 phosphate  (cytosol)
   Genes: dgkA [b4042]

19. Phosphatidylglycerol synthase n C140 (PGSA140), EC 2.7.8.5
   CDP 1 2 ditetradecanoylglycerol + Glycerol 3 phosphate -> CMP + H + Phosphatidylglycerophosphate ditetradecanoyl n C140  (cytosol)
   Genes: pgsA [b1912]

20. phosphatidylglycerol phosphate phosphatase n C140 (PGPP140), EC 3.1.3.27
   H2O + Phosphatidylglycerophosphate ditetradecanoyl n C140 -> Phosphatidylglycerol ditetradecanoyl n C140 + Phosphate  (cytosol)
   Genes: pgpA [b0418] or pgpB [b1278]

21. Lysophospholipase L2 acyltransferase 2 acyl glycerophosphoethanolamine n C140 (LPLIPAL2ATE140)
   2 Acyl sn glycero 3 phosphoethanolamine n C140 + Phosphatidylglycerol ditetradecanoyl n C140 -> acyl phosphatidylglycerol n C140 + sn Glycero 3 phosphoethanolamine  (cytosol)
   Genes: pldB [b3825]

22. Lysophospholipase L2 acyltransferase 2 acyl glycerophosphoglycerol n C140 (LPLIPAL2ATG140)
   2 Acyl sn glycero 3 phosphoglycerol n C140 + Phosphatidylglycerol ditetradecanoyl n C140 -> acyl phosphatidylglycerol n C140 + Glycerophosphoglycerol  (cytosol)
   Genes: pldB [b3825]

23. Glycerophosphodiester phosphodiesterase Glycerophosphoglycerol (GPDDA4), EC 3.1.4.46
   Glycerophosphoglycerol + H2O -> Glycerol + Glycerol 3 phosphate + H  (cytosol)
   Genes: ugpQ [b3449] Closed in the default model.

24. glycerol 3 phosphate acyltransferase C141 (G3PAT141), EC 2.3.1.15
   Glycerol 3 phosphate + cis tetradec 7 enoyl acyl carrier protein n C141 -> 1 tetradec 7 enoyl sn glycerol 3 phosphate + acyl carrier protein  (cytosol)
   Genes: plsB [b4041]

25. 1 tetradec 7 enoyl sn glycerol 3 phosphate O acyltransferase n C141 (AGPAT141), EC 2.3.1.51
   1 tetradec 7 enoyl sn glycerol 3 phosphate + cis tetradec 7 enoyl acyl carrier protein n C141 -> acyl carrier protein + 1 2 ditetradec 7 enoyl sn glycerol 3 phosphate  (cytosol)
   Genes: plsC [b3018]

26. CDP diacylglycerol synthetase n C141 (DASYN141), EC 2.7.7.41
   CTP + H + 1 2 ditetradec 7 enoyl sn glycerol 3 phosphate -> CDP 1 2 ditetradec 7 enoylglycerol + Diphosphate  (cytosol)
   Genes: cdsA [b0175]

27. CDP Diacylglycerol pyrophostatase n C141 (CDAPPA141), EC 3.6.1.26
   CDP 1 2 ditetradec 7 enoylglycerol + H2O -> CMP + 2 H + 1 2 ditetradec 7 enoyl sn glycerol 3 phosphate  (cytosol)
   Genes: cdh [b3918]

28. Phosphatidate phosphatase n C141 (PAPA141), EC 3.1.3.4
   H2O + 1 2 ditetradec 7 enoyl sn glycerol 3 phosphate -> 1 2 Diacyl sn glycerol ditetradec 7 enoyl n C141 + Phosphate  (cytosol)
   Genes: pgpB [b1278]

29. diacylglycerol kinase n C141 (DAGK141), EC 2.7.1.107
   1 2 Diacyl sn glycerol ditetradec 7 enoyl n C141 + ATP -> ADP + H + 1 2 ditetradec 7 enoyl sn glycerol 3 phosphate  (cytosol)
   Genes: dgkA [b4042]

30. Phosphatidylglycerol synthase n C141 (PGSA141), EC 2.7.8.5
   CDP 1 2 ditetradec 7 enoylglycerol + Glycerol 3 phosphate -> CMP + H + Phosphatidylglycerophosphate ditetradec 7 enoyl n C141  (cytosol)
   Genes: pgsA [b1912]

31. phosphatidylglycerol phosphate phosphatase n C141 (PGPP141), EC 3.1.3.27
   H2O + Phosphatidylglycerophosphate ditetradec 7 enoyl n C141 -> Phosphatidylglycerol ditetradec 7 enoyl n C141 + Phosphate  (cytosol)
   Genes: pgpA [b0418] or pgpB [b1278]

32. Lysophospholipase L2 acyltransferase 2 acyl glycerophosphoethanolamine n C141 (LPLIPAL2ATE141)
   2 Acyl sn glycero 3 phosphoethanolamine n C141 + Phosphatidylglycerol ditetradec 7 enoyl n C141 -> acyl phosphatidylglycerol n C141 + sn Glycero 3 phosphoethanolamine  (cytosol)
   Genes: pldB [b3825]

33. Lysophospholipase L2 acyltransferase 2 acyl glycerophosphoglycerol n C141 (LPLIPAL2ATG141)
   2 Acyl sn glycero 3 phosphoglycerol n C141 + Phosphatidylglycerol ditetradec 7 enoyl n C141 -> acyl phosphatidylglycerol n C141 + Glycerophosphoglycerol  (cytosol)
   Genes: pldB [b3825]

34. Phosphatidylserine syntase n C141 (PSSA141), EC 2.7.8.8
   CDP 1 2 ditetradec 7 enoylglycerol + L Serine -> CMP + H + phosphatidylserine ditetradec 7 enoyl n C141  (cytosol)
   Genes: pssA [b2585]

35. Phosphatidylserine decarboxylase n C141 (PSD141), EC 4.1.1.65
   H + phosphatidylserine ditetradec 7 enoyl n C141 -> CO2 + phosphatidylethanolamine ditetradec 7 enoyl n C141  (cytosol)
   Genes: psd [b4160]

36. glycerol 3 phosphate acyltransferase C160 (G3PAT160), EC 2.3.1.15
   Glycerol 3 phosphate + Palmitoyl ACP n C160ACP -> 1 hexadecanoyl sn glycerol 3 phosphate + acyl carrier protein  (cytosol)
   Genes: plsB [b4041]

37. 1 hexadecanoyl sn glycerol 3 phosphate O acyltransferase n C160 (AGPAT160), EC 2.3.1.51
   1 hexadecanoyl sn glycerol 3 phosphate + Palmitoyl ACP n C160ACP -> acyl carrier protein + 1 2 dihexadecanoyl sn glycerol 3 phosphate  (cytosol)
   Genes: plsC [b3018]

38. CDP diacylglycerol synthetase n C160 (DASYN160), EC 2.7.7.41
   CTP + H + 1 2 dihexadecanoyl sn glycerol 3 phosphate -> CDP 1 2 dihexadecanoylglycerol + Diphosphate  (cytosol)
   Genes: cdsA [b0175]

39. CDP Diacylglycerol pyrophostatase n C160 (CDAPPA160), EC 3.6.1.26
   CDP 1 2 dihexadecanoylglycerol + H2O -> CMP + 2 H + 1 2 dihexadecanoyl sn glycerol 3 phosphate  (cytosol)
   Genes: cdh [b3918]

40. Phosphatidate phosphatase n C160 (PAPA160), EC 3.1.3.4
   H2O + 1 2 dihexadecanoyl sn glycerol 3 phosphate -> 1 2 Diacyl sn glycerol dihexadecanoyl n C160 + Phosphate  (cytosol)
   Genes: pgpB [b1278]

41. diacylglycerol kinase n C160 (DAGK160), EC 2.7.1.107
   1 2 Diacyl sn glycerol dihexadecanoyl n C160 + ATP -> ADP + H + 1 2 dihexadecanoyl sn glycerol 3 phosphate  (cytosol)
   Genes: dgkA [b4042]

42. Phosphatidylglycerol synthase n C160 (PGSA160), EC 2.7.8.5
   CDP 1 2 dihexadecanoylglycerol + Glycerol 3 phosphate -> CMP + H + Phosphatidylglycerophosphate dihexadecanoyl n C160  (cytosol)
   Genes: pgsA [b1912]

43. phosphatidylglycerol phosphate phosphatase n C160 (PGPP160), EC 3.1.3.27
   H2O + Phosphatidylglycerophosphate dihexadecanoyl n C160 -> Phosphatidylglycerol dihexadecanoyl n C160 + Phosphate  (cytosol)
   Genes: pgpA [b0418] or pgpB [b1278]

44. Lysophospholipase L2 acyltransferase 2 acyl glycerophosphoethanolamine n C160 (LPLIPAL2ATE160)
   2 Acyl sn glycero 3 phosphoethanolamine n C160 + Phosphatidylglycerol dihexadecanoyl n C160 -> acyl phosphatidylglycerol n C160 + sn Glycero 3 phosphoethanolamine  (cytosol)
   Genes: pldB [b3825]

45. Lysophospholipase L2 acyltransferase 2 acyl glycerophosphoglycerol n C160 (LPLIPAL2ATG160)
   2 Acyl sn glycero 3 phosphoglycerol n C160 + Phosphatidylglycerol dihexadecanoyl n C160 -> acyl phosphatidylglycerol n C160 + Glycerophosphoglycerol  (cytosol)
   Genes: pldB [b3825]

46. Phosphatidylserine syntase n C160 (PSSA160), EC 2.7.8.8
   CDP 1 2 dihexadecanoylglycerol + L Serine -> CMP + H + phosphatidylserine dihexadecanoyl n C160  (cytosol)
   Genes: pssA [b2585]

47. Phosphatidylserine decarboxylase n C160 (PSD160), EC 4.1.1.65
   H + phosphatidylserine dihexadecanoyl n C160 -> CO2 + phosphatidylethanolamine dihexadecanoyl n C160  (cytosol)
   Genes: psd [b4160]

48. glycerol 3 phosphate acyltransferase C161 (G3PAT161), EC 2.3.1.15
   Glycerol 3 phosphate + cis hexadec 9 enoyl acyl carrier protein n C161 -> 1 hexadec 9 enoyl sn glycerol 3 phosphate + acyl carrier protein  (cytosol)
   Genes: plsB [b4041]

49. 1 hexadec 7 enoyl sn glycerol 3 phosphate O acyltransferase n C161 (AGPAT161), EC 2.3.1.51
   1 hexadec 9 enoyl sn glycerol 3 phosphate + cis hexadec 9 enoyl acyl carrier protein n C161 -> acyl carrier protein + 1 2 dihexadec 9 enoyl sn glycerol 3 phosphate  (cytosol)
   Genes: plsC [b3018]

50. CDP diacylglycerol synthetase n C161 (DASYN161), EC 2.7.7.41
   CTP + H + 1 2 dihexadec 9 enoyl sn glycerol 3 phosphate -> CDP 1 2 dihexadec 9 enoylglycerol + Diphosphate  (cytosol)
   Genes: cdsA [b0175]

51. CDP Diacylglycerol pyrophostatase n C161 (CDAPPA161), EC 3.6.1.26
   CDP 1 2 dihexadec 9 enoylglycerol + H2O -> CMP + 2 H + 1 2 dihexadec 9 enoyl sn glycerol 3 phosphate  (cytosol)
   Genes: cdh [b3918]

52. Phosphatidate phosphatase n C161 (PAPA161), EC 3.1.3.4
   H2O + 1 2 dihexadec 9 enoyl sn glycerol 3 phosphate -> 1 2 Diacyl sn glycerol dihexadec 9 enoyl n C161 + Phosphate  (cytosol)
   Genes: pgpB [b1278]

53. diacylglycerol kinase n C161 (DAGK161), EC 2.7.1.107
   1 2 Diacyl sn glycerol dihexadec 9 enoyl n C161 + ATP -> ADP + H + 1 2 dihexadec 9 enoyl sn glycerol 3 phosphate  (cytosol)
   Genes: dgkA [b4042]

54. Phosphatidylglycerol synthase n C161 (PGSA161), EC 2.7.8.5
   CDP 1 2 dihexadec 9 enoylglycerol + Glycerol 3 phosphate -> CMP + H + Phosphatidylglycerophosphate dihexadec 9 enoyl n C161  (cytosol)
   Genes: pgsA [b1912]

55. phosphatidylglycerol phosphate phosphatase n C161 (PGPP161), EC 3.1.3.27
   H2O + Phosphatidylglycerophosphate dihexadec 9 enoyl n C161 -> Phosphatidylglycerol dihexadec 9 enoyl n C161 + Phosphate  (cytosol)
   Genes: pgpA [b0418] or pgpB [b1278]

56. cyclopropane fatty acid synthase Phosphatidylglycerol n C160 (CFAS160G), EC 2.1.1.79
   2 S Adenosyl L methionine + Phosphatidylglycerol dihexadec 9 enoyl n C161 -> 2 S Adenosyl L homocysteine + cyclopropane phosphatidylglycerol dihexadec 9 10 cyclo anoyl n C160 cyclo + 2 H  (cytosol)
   Genes: cfa [b1661]

57. Lysophospholipase L2 acyltransferase 2 acyl glycerophosphoethanolamine n C161 (LPLIPAL2ATE161)
   2 Acyl sn glycero 3 phosphoethanolamine n C161 + Phosphatidylglycerol dihexadec 9 enoyl n C161 -> acyl phosphatidylglycerol n C161 + sn Glycero 3 phosphoethanolamine  (cytosol)
   Genes: pldB [b3825]

58. Lysophospholipase L2 acyltransferase 2 acyl glycerophosphoglycerol n C161 (LPLIPAL2ATG161)
   2 Acyl sn glycero 3 phosphoglycerol n C161 + Phosphatidylglycerol dihexadec 9 enoyl n C161 -> acyl phosphatidylglycerol n C161 + Glycerophosphoglycerol  (cytosol)
   Genes: pldB [b3825]

59. Phosphatidylserine syntase n C161 (PSSA161), EC 2.7.8.8
   CDP 1 2 dihexadec 9 enoylglycerol + L Serine -> CMP + H + phosphatidylserine dihexadec 9 enoyl n C161  (cytosol)
   Genes: pssA [b2585]

60. Phosphatidylserine decarboxylase n C161 (PSD161), EC 4.1.1.65
   H + phosphatidylserine dihexadec 9 enoyl n C161 -> CO2 + phosphatidylethanolamine dihexadec 9enoyl n C161  (cytosol)
   Genes: psd [b4160]

61. cyclopropane fatty acid synthase Phosphatidylethanolamine n C160 (CFAS160E), EC 2.1.1.79
   2 S Adenosyl L methionine + phosphatidylethanolamine dihexadec 9enoyl n C161 -> 2 S Adenosyl L homocysteine + cyclopropane phosphatidylethanolamine dihexadec 9 10 cyclo anoyl n C160 cyclo + 2 H  (cytosol)
   Genes: cfa [b1661]

62. glycerol 3 phosphate acyltransferase C180 (G3PAT180), EC 2.3.1.15
   Glycerol 3 phosphate + Octadecanoyl ACP n C180ACP -> 1 octadecanoyl sn glycerol 3 phosphate + acyl carrier protein  (cytosol)
   Genes: plsB [b4041]

63. 1 octadecanoyl sn glycerol 3 phosphate O acyltransferase n C180 (AGPAT180), EC 2.3.1.51
   1 octadecanoyl sn glycerol 3 phosphate + Octadecanoyl ACP n C180ACP -> acyl carrier protein + 1 2 dioctadecanoyl sn glycerol 3 phosphate  (cytosol)
   Genes: plsC [b3018]

64. CDP diacylglycerol synthetase n C180 (DASYN180), EC 2.7.7.41
   CTP + H + 1 2 dioctadecanoyl sn glycerol 3 phosphate -> CDP 1 2 dioctadecanoylglycerol + Diphosphate  (cytosol)
   Genes: cdsA [b0175]

65. CDP Diacylglycerol pyrophostatase n C180 (CDAPPA180), EC 3.6.1.26
   CDP 1 2 dioctadecanoylglycerol + H2O -> CMP + 2 H + 1 2 dioctadecanoyl sn glycerol 3 phosphate  (cytosol)
   Genes: cdh [b3918]

66. Phosphatidate phosphatase n C180 (PAPA180), EC 3.1.3.4
   H2O + 1 2 dioctadecanoyl sn glycerol 3 phosphate -> 1 2 Diacyl sn glycerol dioctadecanoyl n C180 + Phosphate  (cytosol)
   Genes: pgpB [b1278]

67. diacylglycerol kinase n C180 (DAGK180), EC 2.7.1.107
   1 2 Diacyl sn glycerol dioctadecanoyl n C180 + ATP -> ADP + H + 1 2 dioctadecanoyl sn glycerol 3 phosphate  (cytosol)
   Genes: dgkA [b4042]

68. Phosphatidylglycerol synthase n C180 (PGSA180), EC 2.7.8.5
   CDP 1 2 dioctadecanoylglycerol + Glycerol 3 phosphate -> CMP + H + Phosphatidylglycerophosphate dioctadecanoyl n C180  (cytosol)
   Genes: pgsA [b1912]

69. phosphatidylglycerol phosphate phosphatase n C180 (PGPP180), EC 3.1.3.27
   H2O + Phosphatidylglycerophosphate dioctadecanoyl n C180 -> Phosphatidylglycerol dioctadecanoyl n C180 + Phosphate  (cytosol)
   Genes: pgpA [b0418] or pgpB [b1278]

70. Lysophospholipase L2 acyltransferase 2 acyl glycerophosphoethanolamine n C180 (LPLIPAL2ATE180)
   2 Acyl sn glycero 3 phosphoethanolamine n C180 + Phosphatidylglycerol dioctadecanoyl n C180 -> acyl phosphatidylglycerol n C180 + sn Glycero 3 phosphoethanolamine  (cytosol)
   Genes: pldB [b3825]

71. Lysophospholipase L2 acyltransferase 2 acyl glycerophosphoglycerol n C180 (LPLIPAL2ATG180)
   2 Acyl sn glycero 3 phosphoglycerol n C180 + Phosphatidylglycerol dioctadecanoyl n C180 -> acyl phosphatidylglycerol n C180 + Glycerophosphoglycerol  (cytosol)
   Genes: pldB [b3825]

72. Phosphatidylserine syntase n C180 (PSSA180), EC 2.7.8.8
   CDP 1 2 dioctadecanoylglycerol + L Serine -> CMP + H + phosphatidylserine dioctadecanoyl n C180  (cytosol)
   Genes: pssA [b2585]

73. Phosphatidylserine decarboxylase n C180 (PSD180), EC 4.1.1.65
   H + phosphatidylserine dioctadecanoyl n C180 -> CO2 + phosphatidylethanolamine dioctadecanoyl n C180  (cytosol)
   Genes: psd [b4160]

74. glycerol 3 phosphate acyltransferase C181 (G3PAT181), EC 2.3.1.15
   Glycerol 3 phosphate + cis octadec 11 enoyl acyl carrier protein n C181 -> 1 octadec 11 enoyl sn glycerol 3 phosphate + acyl carrier protein  (cytosol)
   Genes: plsB [b4041]

75. 1 octadec 7 enoyl sn glycerol 3 phosphate O acyltransferase n C181 (AGPAT181), EC 2.3.1.51
   1 octadec 11 enoyl sn glycerol 3 phosphate + cis octadec 11 enoyl acyl carrier protein n C181 -> acyl carrier protein + 1 2 dioctadec 11 enoyl sn glycerol 3 phosphate  (cytosol)
   Genes: plsC [b3018]

76. CDP diacylglycerol synthetase n C181 (DASYN181), EC 2.7.7.41
   CTP + H + 1 2 dioctadec 11 enoyl sn glycerol 3 phosphate -> CDP 1 2 dioctadec 11 enoylglycerol + Diphosphate  (cytosol)
   Genes: cdsA [b0175]

77. CDP Diacylglycerol pyrophostatase n C181 (CDAPPA181), EC 3.6.1.26
   CDP 1 2 dioctadec 11 enoylglycerol + H2O -> CMP + 2 H + 1 2 dioctadec 11 enoyl sn glycerol 3 phosphate  (cytosol)
   Genes: cdh [b3918]

78. Phosphatidate phosphatase n C181 (PAPA181), EC 3.1.3.4
   H2O + 1 2 dioctadec 11 enoyl sn glycerol 3 phosphate -> 1 2 Diacyl sn glycerol dioctadec 11 enoyl n C181 + Phosphate  (cytosol)
   Genes: pgpB [b1278]

79. diacylglycerol kinase n C181 (DAGK181), EC 2.7.1.107
   1 2 Diacyl sn glycerol dioctadec 11 enoyl n C181 + ATP -> ADP + H + 1 2 dioctadec 11 enoyl sn glycerol 3 phosphate  (cytosol)
   Genes: dgkA [b4042]

80. Phosphatidylglycerol synthase n C181 (PGSA181), EC 2.7.8.5
   CDP 1 2 dioctadec 11 enoylglycerol + Glycerol 3 phosphate -> CMP + H + Phosphatidylglycerophosphate dioctadec 11 enoyl n C181  (cytosol)
   Genes: pgsA [b1912]

81. phosphatidylglycerol phosphate phosphatase n C181 (PGPP181), EC 3.1.3.27
   H2O + Phosphatidylglycerophosphate dioctadec 11 enoyl n C181 -> Phosphatidylglycerol dioctadec 11 enoyl n C181 + Phosphate  (cytosol)
   Genes: pgpB [b1278] or pgpA [b0418]

82. cyclopropane fatty acid synthase Phosphatidylglycerol n C180 (CFAS180G), EC 2.1.1.79
   2 S Adenosyl L methionine + Phosphatidylglycerol dioctadec 11 enoyl n C181 -> 2 S Adenosyl L homocysteine + cyclopropane phosphatidylglycerol dioctadec 11 12 cyclo anoyl n C180 cyclo + 2 H  (cytosol)
   Genes: cfa [b1661]

83. Lysophospholipase L2 acyltransferase 2 acyl glycerophosphoethanolamine n C181 (LPLIPAL2ATE181)
   2 Acyl sn glycero 3 phosphoethanolamine n C181 + Phosphatidylglycerol dioctadec 11 enoyl n C181 -> acyl phosphatidylglycerol n C181 + sn Glycero 3 phosphoethanolamine  (cytosol)
   Genes: pldB [b3825]

84. Lysophospholipase L2 acyltransferase 2 acyl glycerophosphoglycerol n C181 (LPLIPAL2ATG181)
   2 Acyl sn glycero 3 phosphoglycerol n C181 + Phosphatidylglycerol dioctadec 11 enoyl n C181 -> acyl phosphatidylglycerol n C181 + Glycerophosphoglycerol  (cytosol)
   Genes: pldB [b3825]

85. Phosphatidylserine syntase n C181 (PSSA181), EC 2.7.8.8
   CDP 1 2 dioctadec 11 enoylglycerol + L Serine -> CMP + H + phosphatidylserine dioctadec 11 enoyl n C181  (cytosol)
   Genes: pssA [b2585]

86. Phosphatidylserine decarboxylase n C181 (PSD181), EC 4.1.1.65
   H + phosphatidylserine dioctadec 11 enoyl n C181 -> CO2 + phosphatidylethanolamine dioctadec 11 enoyl n C181  (cytosol)
   Genes: psd [b4160]

87. cyclopropane fatty acid synthase Phosphatidylethanolamine n C180 (CFAS180E), EC 2.1.1.79
   2 S Adenosyl L methionine + phosphatidylethanolamine dioctadec 11 enoyl n C181 -> 2 S Adenosyl L homocysteine + cyclopropane phosphatidylethanolamine dioctadec 11 12 cyclo anoyl n C180 cyclo + 2 H  (cytosol)
   Genes: cfa [b1661]

88. Phosphatidylserine syntase n C140 (PSSA140), EC 2.7.8.8
   CDP 1 2 ditetradecanoylglycerol + L Serine -> CMP + H + phosphatidylserine ditetradecanoyl n C140  (cytosol)
   Genes: pssA [b2585]

89. Phosphatidylserine decarboxylase n C140 (PSD140), EC 4.1.1.65
   H + phosphatidylserine ditetradecanoyl n C140 -> CO2 + phosphatidylethanolamine ditetradecanoyl n C140  (cytosol)
   Genes: psd [b4160]

90. Lysophospholipase L2 acyltransferase 2 acyl glycerophosphoglycerol n C120 (LPLIPAL2ATG120)
   2 Acyl sn glycero 3 phosphoglycerol n C120 + Phosphatidylglycerol didodecanoyl n C120 -> acyl phosphatidylglycerol n C120 + Glycerophosphoglycerol  (cytosol)
   Genes: pldB [b3825]

91. Phosphatidylserine syntase n C120 (PSSA120), EC 2.7.8.8
   CDP 1 2 didodecanoylglycerol + L Serine -> CMP + H + phosphatidylserine didodecanoyl n C120  (cytosol)
   Genes: pssA [b2585]

92. Phosphatidylserine decarboxylase n C120 (PSD120), EC 4.1.1.65
   H + phosphatidylserine didodecanoyl n C120 -> CO2 + phosphatidylethanolamine didodecanoyl n C120  (cytosol)
   Genes: psd [b4160]

93. Glycerophosphodiester phosphodiesterase Glycerophosphocholine (GPDDA1pp), EC 3.1.4.46
   sn Glycero 3 phosphocholine + H2O -> Choline + Glycerol 3 phosphate + H  (periplasm)
   Genes: glpQ [b2239]

94. Glycerophosphodiester phosphodiesterase Glycerophosphoserine (GPDDA3), EC 3.1.4.46
   Glycerophosphoserine + H2O -> Glycerol 3 phosphate + H + L Serine  (cytosol)
   Genes: ugpQ [b3449] Closed in the default model.

95. Glycerophosphodiester phosphodiesterase Glycerophosphoserine (GPDDA3pp), EC 3.1.4.46
   Glycerophosphoserine + H2O -> Glycerol 3 phosphate + H + L Serine  (periplasm)
   Genes: glpQ [b2239]

96. Glycerophosphodiester phosphodiesterase Glycerophosphoinositol (GPDDA5), EC 3.1.4.46
   sn Glycero 3 phospho 1 inositol + H2O -> Glycerol 3 phosphate + H + myo Inositol  (cytosol)
   Genes: ugpQ [b3449] Closed in the default model.

97. Glycerophosphodiester phosphodiesterase Glycerophosphoinositol (GPDDA5pp), EC 3.1.4.46
   sn Glycero 3 phospho 1 inositol + H2O -> Glycerol 3 phosphate + H + myo Inositol  (periplasm)
   Genes: glpQ [b2239]

98. Lysophospholipase L2 2 acylglycerophosphotidate n C120 (LPLIPAL2A120), EC 3.1.1.5
   2 dodecanoyl sn glycerol 3 phosphate + H2O -> Dodecanoate n C120 + Glycerol 3 phosphate + 2 H  (cytosol)
   Genes: pldB [b3825]

99. 2 acyl glycerophospho ethanolamine acyltransferase n C120 (2AGPEAT120), EC 2.3.1.40
   2 Acyl sn glycero 3 phosphoethanolamine n C120 + ATP + Dodecanoate n C120 -> AMP + phosphatidylethanolamine didodecanoyl n C120 + Diphosphate  (cytosol)
   Genes: aas [b2836]

100. 2 acyl glycerophospho glycerol acyltransferase n C120 (2AGPGAT120), EC 2.3.1.40
   2 Acyl sn glycero 3 phosphoglycerol n C120 + ATP + Dodecanoate n C120 -> AMP + Phosphatidylglycerol didodecanoyl n C120 + Diphosphate  (cytosol)
   Genes: aas [b2836]

101. Lysophospholipase L2 2 acylglycerophosphotidate n C140 (LPLIPAL2A140), EC 3.1.1.5
   2 tetradecanoyl sn glycerol 3 phosphate + H2O -> Glycerol 3 phosphate + 2 H + tetradecanoate n C140  (cytosol)
   Genes: pldB [b3825]

102. 2 acyl glycerophospho ethanolamine acyltransferase n C140 (2AGPEAT140), EC 2.3.1.40
   2 Acyl sn glycero 3 phosphoethanolamine n C140 + ATP + tetradecanoate n C140 -> AMP + phosphatidylethanolamine ditetradecanoyl n C140 + Diphosphate  (cytosol)
   Genes: aas [b2836]

103. 2 acyl glycerophospho glycerol acyltransferase n C140 (2AGPGAT140), EC 2.3.1.40
   2 Acyl sn glycero 3 phosphoglycerol n C140 + ATP + tetradecanoate n C140 -> AMP + Phosphatidylglycerol ditetradecanoyl n C140 + Diphosphate  (cytosol)
   Genes: aas [b2836]

104. Lysophospholipase L2 2 acylglycerophosphotidate n C141 (LPLIPAL2A141), EC 3.1.1.5
   2 tetradec 7 enoyl sn glycerol 3 phosphate + H2O -> Glycerol 3 phosphate + 2 H + tetradecenoate n C141  (cytosol)
   Genes: pldB [b3825]

105. 2 acyl glycerophospho ethanolamine acyltransferase n C141 (2AGPEAT141), EC 2.3.1.40
   2 Acyl sn glycero 3 phosphoethanolamine n C141 + ATP + tetradecenoate n C141 -> AMP + phosphatidylethanolamine ditetradec 7 enoyl n C141 + Diphosphate  (cytosol)
   Genes: aas [b2836]

106. 2 acyl glycerophospho glycerol acyltransferase n C141 (2AGPGAT141), EC 2.3.1.40
   2 Acyl sn glycero 3 phosphoglycerol n C141 + ATP + tetradecenoate n C141 -> AMP + Phosphatidylglycerol ditetradec 7 enoyl n C141 + Diphosphate  (cytosol)
   Genes: aas [b2836]

107. Lysophospholipase L2 2 acylglycerophosphotidate n C160 (LPLIPAL2A160), EC 3.1.1.5
   2 hexadecanoyl sn glycerol 3 phosphate + H2O -> Glycerol 3 phosphate + 2 H + Hexadecanoate n C160  (cytosol)
   Genes: pldB [b3825]

108. 2 acyl glycerophospho ethanolamine acyltransferase n C160 (2AGPEAT160), EC 2.3.1.40
   2 Acyl sn glycero 3 phosphoethanolamine n C160 + ATP + Hexadecanoate n C160 -> AMP + phosphatidylethanolamine dihexadecanoyl n C160 + Diphosphate  (cytosol)
   Genes: aas [b2836]

109. 2 acyl glycerophospho glycerol acyltransferase n C160 (2AGPGAT160), EC 2.3.1.40
   2 Acyl sn glycero 3 phosphoglycerol n C160 + ATP + Hexadecanoate n C160 -> AMP + Phosphatidylglycerol dihexadecanoyl n C160 + Diphosphate  (cytosol)
   Genes: aas [b2836]

110. Lysophospholipase L2 2 acylglycerophosphotidate n C161 (LPLIPAL2A161), EC 3.1.1.5
   2 hexadec 9 enoyl sn glycerol 3 phosphate + H2O -> Glycerol 3 phosphate + 2 H + Hexadecenoate n C161  (cytosol)
   Genes: pldB [b3825]

111. 2 acyl glycerophospho ethanolamine acyltransferase n C161 (2AGPEAT161), EC 2.3.1.40
   2 Acyl sn glycero 3 phosphoethanolamine n C161 + ATP + Hexadecenoate n C161 -> AMP + phosphatidylethanolamine dihexadec 9enoyl n C161 + Diphosphate  (cytosol)
   Genes: aas [b2836]

112. 2 acyl glycerophospho glycerol acyltransferase n C161 (2AGPGAT161), EC 2.3.1.40
   2 Acyl sn glycero 3 phosphoglycerol n C161 + ATP + Hexadecenoate n C161 -> AMP + Phosphatidylglycerol dihexadec 9 enoyl n C161 + Diphosphate  (cytosol)
   Genes: aas [b2836]

113. Lysophospholipase L2 2 acylglycerophosphotidate n C180 (LPLIPAL2A180), EC 3.1.1.5
   2 octadecanoyl sn glycerol 3 phosphate + H2O -> Glycerol 3 phosphate + 2 H + octadecanoate n C180  (cytosol)
   Genes: pldB [b3825]

114. 2 acyl glycerophospho ethanolamine acyltransferase n C180 (2AGPEAT180), EC 2.3.1.40
   2 Acyl sn glycero 3 phosphoethanolamine n C180 + ATP + octadecanoate n C180 -> AMP + phosphatidylethanolamine dioctadecanoyl n C180 + Diphosphate  (cytosol)
   Genes: aas [b2836]